Phb2, prohibitin 2 (Macaca mulatta)
===================================

Lipid-related gene in the LIPID MAPS Proteome Database (LMP012869). Gene ID 114766. UniProt Q5XIH7.

Synonyms: Bap; Bap37; Bap-37; Bcap27; Bcap37;
Alternate names: prohibitin-2; phb2 {ECO:0000250 UniProtKB:Q99623}; B-cell receptor associated protein 37; B-cell receptor-associated protein 37; B-cell receptor-associated protein BAP37;
Map Location: 4q42
GO process: mammary gland alveolus development (IEA); mammary gland branching involved in thelarche (IEA); negative regulation of intracellular estrogen receptor signaling pathway (IEA); negative regulation of mammary gland epithelial cell proliferation (IEA); negative regulation of transcription, DNA-templated (ISS); regulation of branching involved in mammary gland duct morphogenesis (IEA); transcription, DNA-templated (IEA)
GO component: extracellular vesicular exosome (IEA); mitochondrial inner membrane (ISS); nuclear matrix (ISS); nucleus (ISS); protein complex (ISS)
Domains: Band 7 protein; Prohibitin